Caption: (A) Gonococci (in red) adhere to the cellular membrane and form a microcolony, triggering the autophagy pathway through CD46-cyt1/GOPC, which recruits the Beclin-1/Vps34 complex. (B) Bacteria become enveloped in the autophagosome (blue arrow). (C) The autophagosome fuses with the lysosome in order to kill the bacteria. (D) Gonococci evade the autophagy pathway by inducing the cleavage of the CD46-cyt ectodomain via metalloproteinases and by inducing the cleavage and release of the cytoplasmic tail via presenilin/y-secretase, decreasing intracellular CD46-cyt1 and the cell’s ability to initiate autophagy (pink arrow). (E) Bacteria secrete IgAP, (orange arrow) which cleaves LAMP1, resulting in remodeling of the lysosomal membranes and prevention of autophagosome/lysosome fusion, therefore increasing the survival of the gonococci. (F) Gonococci activate mTORC1 (green arrow), therefore suppressing autophagy signaling (purple arrow).
Paper: Epithelial Haven and Autophagy Breakout in Gonococci Infection. Ana Clara Mendes, et al. Front Cell Dev Biol. 2020;8:439. PMC7295977, F1
Pathway figure: Gonococci (in red) adhere to the cellular membrane and form a microcolony, triggering the autophagy pathway through CD46-cyt1/GOPC, which recruits the Beclin-1/Vps34 complex
